Scheme of the Wnt signaling pathway
Deciphering the function of canonical Wnt signals in development and disease: conditional loss- and gain-of-function mutations of β-catenin in mice. Tamara Grigoryan, et al. Genes Dev. 2008 Sep 1;22(17):2308-2341. PMC2749675, Figure 1

Scheme of the Wnt signaling pathway. The Wnt glycoproteins are produced by the neighboring cells and secreted in a process that involves many components, such as a multiprotein retromer complex, and the multispanning transmembrane protein Wntless (Wls). The secreted Wnt ligands bind to the receptors of the seven-membrane-spanning Frizzled family and single-spanning LRP family. Secreted factors like secreted Frizzled-related proteins (sFRPs) bind to Wnts and block the interaction with Frizzled receptors. Dickkopf antagonizes Wnt signaling by blocking LRP receptors. Three main branches are activated downstream from the Wnt signals: canonical Wnt/β-catenin signaling (blue and red, in the center and on the left), and the noncanonical Jun kinase and Wnt/Ca2+ pathways (green and orange on the right). The central component of the canonical Wnt signaling is β-catenin (red). (Left and right) In the absence of the Wnt signals, β-catenin forms a stable complex with E-cadherin and participates in adherens junction formation. (Left) Excess β-catenin is captured by a destruction complex containing GSK3β, Axin1, Axin2/Conductin, and APC, where it gets N-terminally phosphorylated and, following ubiquitination by β-Trcp, targeted to proteosome-mediated degradation. In contrast, in the presence of the Wnt ligands, disassembly of the destruction complex occurs through phosphorylation of LRP5/6 by GSK3β and CK1α, and binding of Axin to LRP, thereby preventing β-catenin degradation. Free cytoplasmatic β-catenin can then enter the nucleus, where it forms a transcriptionally active complex with Tcf/Lef family of transcription factors, by replacing Grouchos from chromatin, and interacting with other coactivators like CBP, BCL9, and Pygopus. The three pathways branch at the level of Dishevelled (Dsh) protein. In the noncanonical Jun kinase pathway, Dsh via Daam1, is connected to downstream effectors, such as Rho, and regulates cytoskeletal organization and cell polarity. The Wnt/Ca2+pathway leads to the release of intracellular calcium, and involves activation of Phospholipase C (PLC) and protein kinase C (PKC). Ca2+ can activate Calmodulin-dependent protein kinase C (CaMKII), and Nemo-like kinase (NLK), and suppress canonical Wnt signaling.

Candidate Homo sapiens genes, from OCR of the figure and alias matching: LRP5, LRP6, GSK3B, DAAM1, AOCH, APC, CTNNB1, NLK, CDH1
